Decrease, Cell growth
Key event 2327, AOP-Wiki

Level of organisation: Cellular
Upstream events: Decrease, Adenosine triphosphate pool
Downstream events: Decrease, Growth

Part of:
- Excessive reactive oxygen species leading to growth inhibition via fatty acid oxidation and reduced cell growth (AOP 600, as key event)